WARS1: pathway-derived functional interactions
Reactome functional interaction network. Organism: Homo sapiens.

WARS1 is acted on by [expression control] CTCF, RAD21, STAT1.